Pathway figure: Salmonella enterica serovar-specific transcriptional reprogramming of infected cells
Paper: Salmonella enterica serovar-specific transcriptional reprogramming of infected cells. Sebastian Hannemann, et al. PLoS Pathog. 2017 Jul;13(7):e1006532. PMC5549772, Fig 2
Candidate Homo sapiens genes, from OCR of the figure and alias matching: RHOQ, BCR, CISH, SOCS2, KLF6, NAMPT, HTR3A, EFNA1, RELB, SOCS1, SOCS3, OSMR, IFIT3, KRT17, PTGS2, JUNB, GJA1, GBP1, IFITM1, ISG20, OASL, EPAS1, FOS, MAFB, BCL3, CCL7, MT2A, IRF9, PFKFB4, IFIT1, PFKFB3, IRF1, EGR1, SLC2A1, LBP, ISG15, IFIT2, HK1, ACHE, FGB, FGG, GFPT2, HIF1A, CCL2, NDRG1, IGFBP1, FGA, CXCL2, CEBPD, ADM, AGT, CXCL10, BNIP3, CCL20, HELZ2, VTN, QRFP, ANGPTL4, HRH1, HCAR2, ITGB3, TNFRSF21, SAA1, EDIL3, RGS2, STAT3, HSPA6, TNC, ITGA2, SAT1, TNFAIP3, BIRC3, TRAF1, EDN2, NFKBIA, CCL22, CXCL3, IFIH1, IRAK2, DUSP10, EDN1, LIF, IL1A, JUN, RHOB, IL1B, BCL2A1, IL11, PLAUR, CCL5, ATF3, VLDLR, CXCL11, SDC4

Caption: Depicted is the interaction of genes whose expression increased at least 3 fold at 4 h (A and B) or 10 h (C and D) after infection with S. Typhimurium (A and C) or S. Typhi (B and D). The analysis was carried out with STRING 10.0 (http://string-db.org/) using high confidence (0.7) parameters. Nodes associated with STAT3, MAPK, or NF-κB signaling are denoted.
